Havcr1
Organism: Mus musculus
Protein name: Hepatitis A virus cellular receptor 1 homolog

Receptors in cell-cell communication lists:
1. Cd300lb (CMRF35-like molecule 7): listed by ConnectomeDB2025; PMID 20566714
2. Havcr1 (Hepatitis A virus cellular receptor 1 homolog): listed by ConnectomeDB2025; PMID 17363299